Louzoun2014 - A mathematical model for pancreatic cancer growth and treatments (BioModels MODEL1909100002)

Publication: PMID 24594371
Annotated as: NCIT:C36294, NCIT:C3850

This is a mathematical model of pancreatic cancer, geared towards examining the efficacy of tumor-suppressing drugs in tandem with an immune response.
Publication: A mathematical model for pancreatic cancer growth and treatments. | Louzoun Y, Xue C, Lesinski GB, Friedman A | Journal of theoretical biology , 6/ 2014 , Volume 351 , pages: 74-82 , PubMed ID: 24594371 | Department of Mathematics and Gonda brain research institute, Bar-Ilan University, Ramat-Gan 52900, Israel. | Pancreatic cancer is one of the most deadly types of cancer and has extremely poor prognosis. This malignancy typically induces only limited cellular immune responses, the magnitude of which can increase with the number of encountered cancer cells. On the other hand, pancreatic cancer is highly effective at evading immune responses by inducing polarization of pro-inflammatory M1 macrophages into anti-inflammatory M2 macrophages, and promoting expansion of myeloid derived suppressor cells, which block the killing of cancer cells by cytotoxic T cells. These factors allow immune evasion to predominate, promoting metastasis and poor responsiveness to chemotherapies and immunotherapies. In this paper we develop a mathematical model of pancreatic cancer, and use it to qualitatively explain a variety of biomedical and clinical data. The model shows that drugs aimed at suppressing cancer growth are effective only if the immune induced cancer cell death lies within a specific range, that is, the immune system has a specific window of opportunity to effectively suppress cancer under treatment. The model results suggest that tumor growth rate is affected by complex feedback loops between the tumor cells, endothelial cells and the immune response. The relative strength of the different loops determines the cancer growth rate and its response to immunotherapy. The model could serve as a starting point to identify optimal nodes for intervention against pancreatic cancer.

Compartments: compartment (size 1)

Species
- C: initial 200
- P: initial 99250
- R: initial 0
- T: initial 0.091

Reactions
1. Tumor_Growth: (nothing) => C
   modifier: P (raises the rate)
   rate = compartment * Function_for_Tumor_Growth(k_c, mu_c, P, C, C_0)
2. Tumor_Removal_T: C => (nothing)
   modifiers: T, R
   rate = compartment * Function_for_Tumor_Removal_T(lambda_c, C, T, K_c, R)
3. PSC_Growth: (nothing) => P
   modifier: C
   rate = compartment * Function_for_PSC_Growth(k_p, mu_p, C, K_p, P, P_0)
4. PSC_Death: P => (nothing)
   rate = compartment * lambda_p * P
5. R_Increase: (nothing) => R
   rate = compartment * Constant_flux__irreversible(k_r)
6. R_Decrease: R => (nothing)
   modifiers: P (raises the rate), C (raises the rate)
   rate = compartment * Function_for_R_Decrease(lambda_r, gamma_p, P, gamma_c, C, R)
7. CTL_Recruitment: (nothing) => T
   modifier: R
   rate = compartment * Function_for_CTL_Recruitment(k_t, R, K_t)
8. CTL_Death: T => (nothing)
   rate = compartment * lambda_t * T

Rules and equations
- mu_c = 20 * ModelValue_2 / ModelValue_1
- C_norm = C / ModelValue_0
- gamma_p = 0.02 * ModelValue_11 / (ModelValue_1 * (1 - ModelValue_9 / ModelValue_6))
- K_p = ModelValue_0 / 100
- mu_p = ModelValue_6 * 20

Functions
- Constant_flux__irreversible(v) = v
- Function_for_Tumor_Growth(k_c, mu_c, P, C, C_0) = (k_c + mu_c * P) * C^0.75 * (1 - (C / C_0)^0.25)
- Function_for_Tumor_Removal_T(lambda_c, C, T, K_c, R) = lambda_c * C * T / (K_c + 1 - R)
- Function_for_R_Decrease(lambda_r, gamma_p, P, gamma_c, C, R) = (lambda_r + gamma_p * P + gamma_c * C) * R
- Function_for_PSC_Growth(k_p, mu_p, C, K_p, P, P_0) = (k_p + mu_p * C / (K_p + C)) * P * (1 - P / P_0)
- Function_for_CTL_Recruitment(k_t, R, K_t) = k_t * R / (K_t + 1 - R)

Parameters
C_0 = 1e+06; P_0 = 100000; k_c = 0.075; K_c = 0.1; lambda_c = 1e-07; k_p = 0.2; lambda_p = 0.15; k_r = 0.2; lambda_r = 0.22; gamma_c = 0.02; k_t = 3300; K_t = 0.1
lambda_t = 0.3; ModelValue_0 (Initial for C_0) = 1e+06; ModelValue_1 (Initial for P_0) = 100000; ModelValue_2 (Initial for k_c) = 0.075; ModelValue_6 (Initial for k_p) = 0.2; ModelValue_9 (Initial for lambda_p) = 0.15; ModelValue_11 (Initial for lambda_r) = 0.22

Initial assignments
- ModelValue_0 = C_0
- ModelValue_1 = P_0
- ModelValue_2 = k_c
- ModelValue_6 = k_p
- ModelValue_9 = lambda_p
- ModelValue_11 = lambda_r